Pathway figure: Pre- and postsynaptic mechanisms involved in neuronal plasticity and the role of GSK3
Paper: GSK3 Function in the Brain during Development, Neuronal Plasticity, and Neurodegeneration. Pamela Salcedo-Tello, et al. Int J Alzheimers Dis. 2011;2011:189728. PMC3109514, Figure 3
Automatic matches of the figure's words to Homo sapiens gene names (unchecked): PIK3CB, PRKCB, PRKCA, PRKCD, PIK3R5, PRKCG, PIK3CG, PIK3CA, FZD4, NOTCH4, GSK3A, PIK3R4, FZD5, PRKCE, PIK3CD, FZD3, FZD2, FZD9, FZD7, FZD8, PIK3R6, NOTCH1, PRKCH, FZD10, PRKD3, NOTCH2, FZD6, DLG2, PRKCZ, PIK3R3, NOTCH3, GSK3B, FZD1, PRKCI, PRKCQ

Caption: Schematic representation of pre- and postsynaptic mechanisms involved in neuronal plasticity and the role of GSK3. In the presynapse GSK3 activity decreases the expression of SynI reducing the release of glutamate while in postsynapses GSK3 transiently activates NMDA receptors leading to endocytosis of AMPA receptors and reduces the levels of PSD93 protein, favoring LTD. In contrast, Wnt and PI3K signaling pathways or pharmacological inhibition of GSK3 by LiCl supports the induction of LTP, facilitating learning and memory. GSK3 inhibition is also involved in axon and dendritic widening in both pre- and postsynaptic sites. Serine/threonine phosphatases PP1 and PP2A can activate GSK3 regulating phosphor-GSK3 levels through its dephosphorylation. GSK3 is important in the modulation of multiple signaling pathways including Notch pathway that plays an important role in different developmental processes. In AD, amyloid-β oligomers inhibit Wnt and insulin signaling pathways leading to activation of GSK3. In addition, GSK3 overactivation mediates τ hyperphosphorylation and microtubule destabilization.
